Curated chemical-gene interactions, Comparative Toxicogenomics Database
Organism: Callitrichinae sp.

Interactions in context:
- CYP2D19 protein results in increased metabolism of the compound (PMID 21184751)

Compound: Propranolol (MeSH D011433)
